Reaction: Cholesterol + UDPglucose <-> UDP + Cholesterol 3beta-D-glucoside (SABIO-RK)
MetaNetX Reaction: MNXR144308

Arabidopsis thaliana: sterol 3beta-glucosyltransferase (EC 2.4.1.173).
  Cholesterol + UDPglucose => UDP + Cholesterol 3beta-D-glucoside; rate law Michaelis-Menten; recombinant; pH 8, 37 °C; Km(Cholesterol) 5.6e-05 M, Vmax 6.667e-12 mol s^-1 g^-1
Also curated for: Arabidopsis thaliana EC 2.4.1.173 sterol 3beta-glucosyltransferase (PMID 17324374).